Relations of Homo sapiens TCEAL9 in Comparative Toxicogenomics Database, through Pathway Commons
This database curates links between chemicals and genes. Its gene-to-gene pairs are inferred by rule, often only because both genes are linked to the same chemical, so the cited papers may not show a direct effect.

TCEAL9 has its expression controlled by NOG [PMID 27188386].
TCEAL9 is affected by 17beta-estradiol [PMID 23019147]; Arsenic Trioxide [PMID 20458559]; N(alpha)-methyl-L-tryptophan [PMID 31054353]; Zinc deficiency [PMID 18593933]; acrylamide [PMID 32763439]; antimycin A [PMID 33512557]; aristolochic acid A [PMID 33212167]; azoxystrobin [PMID 33512557]; benzo[a]pyrene [PMID 27901495]; benzo[e]pyrene [PMID 30157460]; cadmium atom [PMID 24284285]; chloropicrin [PMID 26352163]; copper(II) sulfate [PMID 19549813]; cyclosporin A [PMID 20106945, 25562108]; dorsomorphin [PMID 27188386]; doxorubicin [PMID 29803840]; gemcitabine [PMID 17039268]; isobutanol [PMID 29432896]; methapyrilene [PMID 30157460]; methylmercury chloride [PMID 28001369]; perfluorooctane-1-sulfonic acid [PMID 27153767]; phenylmercury acetate [PMID 26272509, 27188386]; picoxystrobin [PMID 33512557]; potassium chromate [PMID 22714537]; rotenone [PMID 28374803, 32937126, 33512557].
TCEAL9 is affected by sunitinib [PMID 31533062]; valproic acid [PMID 19101580]; vorinostat [PMID 27188386].